harman
Caenorhabditis elegans, Comparative Toxicogenomics Database, MeSH C005010

Effects on cell and tissue processes:
- 3-Hydroxybutyric Acid inhibits the reaction [harman affects the reaction [Dopamine affects behavior]] (PMID 29069497)
- harman affects the reaction [Dopamine affects behavior] (PMID 29069497)
- 3-Hydroxybutyric Acid inhibits the reaction [harman results in decreased mitochondrion], in Mitochondria (PMID 29069497)
- harman results in decreased mitochondrion, in Mitochondria (PMID 29069497)
- 3-Hydroxybutyric Acid inhibits the reaction [harman results in increased positive regulation of neuron death], in Dopaminergic Neurons (PMID 29069497)
- harman results in increased positive regulation of neuron death, in Dopaminergic Neurons (PMID 29069497)
- harman results in increased positive regulation of reactive oxygen species biosynthetic process (PMID 29069497)
- 3-Hydroxybutyric Acid inhibits the reaction [harman affects regulation of mitochondrial membrane potential], in Mitochondria (PMID 29069497)
- harman affects regulation of mitochondrial membrane potential, in Mitochondria (PMID 29069497)
